Pathway figure: Pathways to Tumorigenesis and Persistent Infection.
Paper: KSHV: Pathways to Tumorigenesis and Persistent Infection. Louise Giffin, et al. Adv Virus Res. ;88:111-159. PMC4104069, Figure 2
Text mining of the figure suggests these Homo sapiens genes: TLR4, MYD88, IRAK1, TLR3, IRF3

Caption: KSHV encodes viral interferon regulatory factors (vIRF 1-3) that antagonize the function of cellular IRFs, p300, and NFκB to suppress production of type I IFN. ORF45, RTA, and KbZIP have also been shown to interfere with IRF signaling. K3 and K5 are able to degrade the IFN3γR1 to reduce antiviral IFNγ signaling through the JAK/STAT pathway. Viral infection and expression of vGPCR reduces TLR4 expression, and RTA can induce degradation of the TLR3 and TLR4 mediator TRIF. miR-K12-9 and 5 downregulate IRAK1 and MYD88 which are also components of TLR signaling pathways. Reduction of TLR signaling results in reduced expression of type I IFN. Finally, ORF64 is able to deubiquitinate RIG-I which suppresses RIG-I mediated production of IFNβ.
